Relations of Homo sapiens UGT1A7 in PhosphoSitePlus, through Pathway Commons

UGT1A7 has its phosphorylation controlled by PRKCE [PMID 15845768].